Cholesterol transport from PM to ER by STARD4 (Human)
GO-CAM causal activity model. Organism: Homo sapiens.
Gene products: STARD4

Activities:
1. cholesterol transfer activity, enabled by STARD4 [experimental: PMID 18403318]
   cholesterol (located in plasma membrane) => cholesterol (located in endoplasmic reticulum membrane) [PMID 18403318]
   occurs in: cytoplasm [PMID 21900492]
   part of: cholesterol import [PMID 18403318]